2-deoxy-D-ribose 1-phosphate degradation in Escherichia fergusonii (strain ATCC 35469 / DSM 13698 / CCUG 18766 / IAM 14443 / JCM 21226 / LMG 7866 / NBRC 102419 / NCTC 12128 / CDC 0568-73)

Class: Carbohydrate degradation

Sub-pathway: D-glyceraldehyde 3-phosphate and acetaldehyde from 2-deoxy-alpha-D-ribose 1-phosphate
Step 1 of 2: Phosphopentomutase, gene deoB (EFER_4480), UniProt B7LNS3, EC 5.4.2.7
  2-deoxy-alpha-D-ribose 1-phosphate = 2-deoxy-D-ribose 5-phosphate [RHEA:27658]
  alpha-D-ribose 1-phosphate = D-ribose 5-phosphate [RHEA:18793]
  Cofactors: Mn(2+)
  Location: Cytoplasm
  Evidence for the pathway: by sequence model
Step 2 of 2: Deoxyribose-phosphate aldolase, gene deoC (EFER_4478), UniProt B7LNS1, EC 4.1.2.4
  2-deoxy-D-ribose 5-phosphate = D-glyceraldehyde 3-phosphate + acetaldehyde [RHEA:12821]
  Location: Cytoplasm
  Function: Catalyzes a reversible aldol reaction between acetaldehyde and D-glyceraldehyde 3-phosphate to generate 2-deoxy-D-ribose 5-phosphate.
  Evidence for the pathway: by sequence model
